Nfatc4: innate immunity interactions
Curated in InnateDB. Organism: Mus musculus.

- Complex of 3 interactors (physical association; Cr2 dna). chromatin immunoprecipitation assay, B cell, spleen, PMID 17513763
- Il12b interacts with Nfatc4 (physical association; Il12b dna). electrophoretic mobility supershift assay, macrophage, ascites, PMID 12876285; unspecified method, PMID 12876285
- Lpin1 interacts with Nfatc4 (physical association). anti tag coimmunoprecipitation, fibroblast, embryonic fibroblast cell line, PMID 20392859